Reaction: H2O + 2-Aminobenzoyl-VQQP-3-nitrotyrosine-D <-> QP-3-nitrotyrosine-D + 2-Aminobenzoyl-VQ (SABIO-RK)

Hordeum vulgare: Cysteine endopeptidases (EC 3.4.22). Source: Substrate specificity of barley cysteine endoproteases EP-A and EP-B (PMID 9576795).
  H2O + 2-Aminobenzoyl-VQQP-3-nitrotyrosine-D => 2-Aminobenzoyl-VQ + QP-3-nitrotyrosine-D